Neurogenesis enabled by adnpa and adnpb Drer
Organism: Danio rerio
Type: Gene Ontology causal activity model
Gene products: adnpa, adnpb

Activities in causal order:
1. beta-catenin binding, enabled by adnpa [PMID 32533114]
   occurs in: cytoplasm [PMID 32533114]
   part of: regulation of neurogenesis [PMID 32533114]

2. activity of adnpb [PMID 32533114]
   is causally upstream of or within regulation of neurogenesis [PMID 32533114]

3. activity of adnpa [PMID 32533114]
   is causally upstream of or within step 4 (Wnt signaling pathway) [PMID 32533114]

4. Wnt signaling pathway
   part of: dorsal/ventral axis specification [PMID 32533114]

5. activity of adnpb [PMID 32533114]
   is causally upstream of or within dorsal/ventral axis specification [PMID 32533114]